OptFlux repository model iVS941: Pyruvate Met
Organism: Methanosarcina acetivorans C2A
1 reaction and 1 gene.
The model file names no subsystems; reactions are grouped by the subsystem or pathway that their identifiers have in BiGG, VMH, KEGG or MetaCyc, so a group may be only a fragment of its pathway.

1. acylphosphatase 2 (ACYP_2), EC 3.6.1.7
   Acetyl phosphate + H2O => Acetate + H + Phosphate  (cytosol)
   Genes: MA_RS17570